Organism: Burkholderia pseudomallei (strain 1710b)

Sub-pathway: S-adenosyl-L-methionine from L-methionine
Step 1 of 1: S-adenosylmethionine synthase, gene metK (BURPS1710b_0395), UniProt Q3JX94, EC 2.5.1.6
  L-methionine + ATP + H2O = S-adenosyl-L-methionine + phosphate + diphosphate [RHEA:21080]
  Cofactors: Mg(2+), K(+)
  Location: Cytoplasm
  Function: Catalyzes the formation of S-adenosylmethionine (AdoMet) from methionine and ATP. The overall synthetic reaction is composed of two sequential steps, AdoMet formation and the subsequent tripolyphosphate hydrolysis which occurs prior to release of AdoMet from the enzyme.
  Evidence for the pathway: by sequence model

Pathway: S-adenosyl-L-methionine biosynthesis (amino-acid biosynthesis) in Burkholderia pseudomallei (strain 1710b).
